Reaction: 6-sulfo-alpha-D-quinovose,2-oxoglutarate:oxygen oxidoreductase (sulfite-forming)
KEGG reaction R13723

Equation
6-Sulfo-alpha-D-quinovose + Oxygen + 2-Oxoglutarate <=> 6-Dehydro-D-glucose + HSO3- + Succinate + CO2 + H+

Substrate-product pairs
6-Sulfo-alpha-D-quinovose / 6-Dehydro-D-glucose (RC03604)

Pathways
Sulfoquinovose metabolism (map00566)
Metabolic pathways (map01100)

Modules
Sulfoquinovose degradation, sulfoquinovose => glucose (M01051)

Orthologs
sulfoquinovose dioxygenase (sqoD, K29133)

References
Ye Z et al. Oxygenolytic sulfoquinovose degradation by an iron-dependent alkanesulfonate dioxygenase. iScience 26:107803 (2023) PMID:37731605
